Mechanobiological regulation of CAT
Mechanobiology of cancer-associated thrombosis: from molecular mechanisms to therapeutic innovation. Zilin Tonya Wang, et al. J Nanobiotechnology. 2026;24(NA). PMC13227722, F2

Mechanobiological regulation of CAT. (a) The tumor microenvironment disrupts all components of Virchow’s triad: endothelial injury, altered flow, and hypercoagulability. Cancer cells and cancer-associated fibroblasts (CAFs) compress vessels, and elevated interstitial fluid pressure (IFP) further contributes to abnormal perfusion, endothelial damage and barrier dysfunction [21, 22]. Inflammatory cytokines (e.g., IL-6, TGF-β) activate endothelium and promote leukocyte adhesion [23]. EVs from cancer cells further amplify endothelial inflammation and procoagulant signaling. Tumor-induced vascular remodeling disrupts blood flow and shear stress, fostering thrombosis [24, 25]. (b) Tumor expansion induces compressive stress, elevated IFP, and ECM stiffening, which serve as key mechanical stimuli [21, 22]. These forces activate mechanosensitive pathways (e.g., PIEZO1-mediated Ca²⁺ influx), triggering downstream signaling (e.g., YAP/TAZ) and upregulating procoagulant factors like TF [26, 27]. Both cancer and stromal cells respond to these cues, promoting thrombogenic conditions. (c) Cancer cells, platelets, CAFs, and RBCs cooperate in thrombus development. Cancer cells express procoagulant TF and release EVs that amplify thrombogenicity [28]. CAFs secrete TGF-β and EVs, modulating endothelial and platelet activation. Platelets adhere to damaged endothelium via P-selectin and vWF, forming thrombotic foci [29, 30]. Under low shear stress, RBCs aggregate, contributing to stasis. Endothelial cells express adhesion molecules (e.g., E-selectin, ICAM-1), facilitating leukocyte recruitment [31]. (d) TF, vWF, and tumor-derived EVs initiate coagulation cascades and promote endothelial inflammation [25]. Inflammatory cytokines (e.g., IL-6, TNF-α) and chemokines (e.g., PF4, CXCL8) enhance endothelial activation and leukocyte recruitment. Platelets release PF4 and other mediators, priming neutrophils for NETosis [32, 33]. The resulting DNA-histone webs entrap circulating platelets and RBCs, stabilizing fibrin-rich thrombi [16]. These interactions form a positive feedback loop that sustains cancer-associated thrombosis. Created with BioRender.com

Automatic matches of the figure's words to Homo sapiens gene names (unchecked): TF, PIEZO1, VCAM1, ICAM1, VWF
